Organism: Streptomyces lavendulae

Sub-pathway: L-arginine from L-ornithine and carbamoyl phosphate
Step 2 of 3: Argininosuccinate synthase, gene argG, UniProt Q06734, EC 6.3.4.5
  L-citrulline + L-aspartate + ATP = 2-(N(omega)-L-arginino)succinate + AMP + diphosphate + H(+) [RHEA:10932]
  Location: Cytoplasm

Pathway: L-arginine biosynthesis (amino-acid biosynthesis) in Streptomyces lavendulae.
